Reaction: 2 5'-deoxyadenosine + a bacteriochlorophyllide e + 2 L-methionine = 2 S-adenosyl-L-methionine + a bacteriochlorophyllide c + H2O
Not balanced or not checked.

The same reaction in each source database:
- MetaCyc: 2 S-adenosyl-L-methionine + a bacteriochlorophyllide c + H2O => a bacteriochlorophyllide e + 2 5'-deoxyadenosine + 2 L-methionine + 2 H+

Names: bacteriochlorophyllide c C-7(1)-hydroxylase
EC numbers: 1.17.98.2 (bacteriochlorophyllide c C-7(1)-hydroxylase)
Source identifiers: MetaCyc RXN-18413
MetaNetX MNXR163924
